# ATP-binding cassette, subfamily G (WHITE), member 2
KEGG ortholog K05681
Symbol: ABCG2, CD338

Pathways:
  Antifolate resistance (map01523)
  ABC transporters (map02010)
  Bile secretion (map04976)
  Folate transport and metabolism (map04981)

Diseases:
  Gout (H01532)

Functional classification:
  KEGG Orthology (KO) > Brite Hierarchies > Protein families: signaling and cellular processes > Transporters
  KEGG Orthology (KO) > Brite Hierarchies > Protein families: signaling and cellular processes > Exosome
  KEGG Orthology (KO) > Brite Hierarchies > Protein families: signaling and cellular processes > CD molecules
  Transporters > ABC transporters, eukaryotic type > ABCG (White) subfamily > ABCG2, 3 subgroups
  Exosome > Exosomal proteins > Exosomal proteins of breast milk
  CD molecules > Proteins

Genes in model organisms:
  Homo sapiens (human): ABCG2
  Mus musculus (house mouse): Abcg2
  Drosophila melanogaster (fruit fly): E23
  Saccharomyces cerevisiae (budding yeast): ADP1
  Arabidopsis thaliana (thale cress): ABCG11, ABCG14, ABCG13, ABCG12, ABCG10, ABCG25, ABCG7, ABCG5, ABCG2, ABCG1, ABCG26, ABCG15, ABCG21, ABCG27, ABCG20, ABCG16, ABCG17, ABCG18, ABCG19, ABCG4, ABCG9, ABCG22, ABCG6, ABCG23, ABCG8
  Rattus norvegicus (rat): Abcg2
  Danio rerio (zebrafish): abcg2c, abcg2b, abcg2d, abcg2a
  Oryza sativa japonica (Japanese rice): 107275309, 107280670, 4326045, 4326649, 4331674, OsABCG5, 4336468, 4338133, 4338652, 4341120, 4341486, 4344750, 4346998, 4347344, 4347345, 4348993, 4349927

Cross-references:
  TC: 3.A.1.204

References:
  Allikmets R et al. A human placenta-specific ATP-binding cassette gene (ABCP) on chromosome 4q22 that is involved in multidrug resistance. Cancer Res 58:5337-9 (1998) PMID:9850061
  Kusuhara H and Sugiyama Y. ATP-binding cassette, subfamily G (ABCG family). Pflugers Arch 453:735-44 (2007) doi:10.1007/s00424-006-0134-x
